Relations of Homo sapiens STK19 in HumanCyc, through Pathway Commons
Pathway Commons derived these pairs by rule from the database's reactions. Any PMIDs belong to those reactions, and may not test the pair.

STK19 catalyses a step that follows the step catalysed by OGA [PMID 11788610].